Differential Gene Expression Profiles and Selected Cytokine Protein Analysis of Mediastinal Lymph Nodes of Horses with Chronic Recurrent Airway Obstruction (RAO) Support an Interleukin-17 Immune Response
Differential Gene Expression Profiles and Selected Cytokine Protein Analysis of Mediastinal Lymph Nodes of Horses with Chronic Recurrent Airway Obstruction (RAO) Support an Interleukin-17 Immune Response. Alexandra Korn, et al. PLoS One. 2015;10(11):e0142622. PMC4642978, F2

Following activation of its receptor, IL-17 promotes transcription of many pro-inflammatory genes including CXCL1, CXCL5, CXCL6 and beta-defensin, indicated by the solid lines. (The networks were generated through the use of QIAGEN’s Ingenuity Pathway Analysis (IPA QIAGEN Redwood City, www.qiagen.com/ingenuity).

Text mining of the figure suggests these Homo sapiens genes: PTX3, SAA2, RBP4, LOX, FGA, AQP5, SMAD9, CP
Text mining of the figure suggests these Mus musculus genes: Ptx3, Saa2, Rbp4, Saa, Lox, Fga, Aqp5, Smad9, Tag, Cp
